# DNA replication factor C complex, RFC1 variant
Organism: Schizosaccharomyces pombe 972h-
Complex Portal accession: CPX-546
Also called: RFC complex; Activator 1 complex
Assembly: Heteropentamer

DNA-dependent ATPase that functions with PCNA (CPX-547) to confer processivity on DNA polymerase delta. RFC uses the energy of ATP binding and hydrolysis to recruit PCNA to DNA, break one clamp interface, and topologically link the clamp to primed template DNA during the duplication of chromosomal DNA prior to cell division. After loading PCNA, RFC then dissociates, allowing PCNA to function with Pol-delta

Properties: RFC consists of five subunits in a spiral arrangement, each subunit being AAA+ family proteins, and the complex contains four ATP sites located at subunit interfaces. A cavity exists in the center of this protein spiral that accommodates double-stranded DNA. Conserved polar and positively charged residues line the cavity and interact with DNA. There is a gap between two subunits, RFC1 and RFC5, which may provide an exit path for single-stranded DNA from the central cavity.

Gene Ontology: DNA binding (GO:0003677); DNA replication factor C complex (GO:0005663); DNA-dependent DNA replication (GO:0006261); ATP binding (GO:0005524); DNA clamp loader activity (GO:0003689)

Components:
1. rfc3 (Replication factor C subunit 3, UniProt O14003), 1 copy
2. rfc1 (Replication factor C subunit 1, UniProt O60182), 1 copy
3. rfc4 (Replication factor C subunit 4, UniProt O94449), 1 copy
4. rfc5 (Replication factor C subunit 5, UniProt O94697), 1 copy
5. rfc2 (Replication factor C subunit 2, UniProt Q09843), 1 copy

Evidence: biological system reconstruction evidence based on inference from background scientific knowledge used in manual assertion (ECO:0005547)
References: PMID 15952889, PMID 16040599